A KEGG ortholog group

This ortholog is FMN-dependent NADPH-azoreductase.
KEGG ortholog K29128
Symbol: azo1
EC: 1.7.1.-
